A KEGG ortholog group

Functional classification:
  KEGG Orthology (KO) > Not Included in Pathway or Brite > Poorly characterized > Function unknown

Name of this ortholog: uncharacterized protein
KEGG ortholog K09805

Genes in model organisms:
  Pseudomonas aeruginosa PAO1: PA2730

Cross-references:
  COG: COG2958
